Pathway figure: C-type lectin receptor signaling in TB and HIV
Paper: Myeloid C-Type Lectin Receptors in Tuberculosis and HIV Immunity: Insights Into Co-infection?. Kubra F. Naqvi, et al. Front Cell Infect Microbiol. 2020;10:263. PMC7283559, F1
Text mining of the figure suggests these Homo sapiens genes: MYD88, APC, CD4, MRC1

Caption: C-type lectin receptor signaling in TB and HIV. Signaling through C-type lectins is an important driver of innate and adaptive responses against Mtb infection. Dectin 1 and 2 signaling within APCs results in expression of il17A, il6 and tgfβ transcript for the differentiation of Th17 cell subsets. DC-SIGN can inhibit the IL-6 response of Dectin-1, producing an anti-inflammatory environment, which favors Mtb intracellular growth. Mincle, which binds to mycobacterial TDM, forms a heterodimer with another CLR, MCL, to induce protective cytokine responses through the MyD88 signaling pathway. Mannose receptor (MR), binding to mannosylated Mtb, initiates phagocytosis while also inhibiting phagosome maturation within macrophages. Additionally, C-type lectin receptors bind to the HIV envelope protein, gp120, to mediate or restrict viral transmission and regulate inflammatory responses. The transmembrane CLRs, DC-SIGN, DCIR and siglec-1 facilitate trans-infection of HIV to CD4+T cells through the lymphatics. Additionally, the soluble CLR, galectin-1, improves HIV binding to the CD4 receptor. Signaling of dendritic cell receptors, DC-SIGN and DCIR, also aid in host defense against HIV by internalizing viral particles and initiating an antiviral type I interferon response, respectively. As another mechanism of host defense, the macrophage mannose receptor restricts viral particle budding, although HIV can evade this mechanism by downregulating the mrc1 gene. HIV also increases Mincle-induced pro-inflammatory cytokine production in in vitro models of infection. Together, these CLRs demonstrate the multifaceted role of receptor binding in HIV protection and pathogenesis and regulating the innate immune response to Mtb.
